EC 3.4.21.B49: ctpB peptidase (BRENDA)
Reaction: involved in sigmaK signaling, acts in cooperation with SpoIVB
Class: Hydrolases > Acting on peptide bonds (peptidases) > Serine endopeptidases
Synonyms: CtpB, yviB gene product

Protein:
- Bacillus subtilis, Bacillus subtilis PY79 [Zhou 2005, Pan 2003, Campo N.; Rudner D.Z. 2007, Campo 2006]

Natural substrates and products:
- autoproteolysis as observed for SpoIVB; Bacillus subtilis, Bacillus subtilis PV79, Bacillus subtilis PY79 [Zhou 2005, Campo N.; Rudner D.Z. 2007]
- involved in sigmaK signaling, acts in cooperation with SpoIVB; Bacillus subtilis, Bacillus subtilis PY79 [Campo N.; Rudner D.Z. 2007]
- involved in the fine tuning of sigmaK signaling, acts in cooperation with SpoIVB; Bacillus subtilis, Bacillus subtilis PY79 [Pan 2003]
- no effect on SpoIVFA when coexpressed in Escherichia coli; Bacillus subtilis, Bacillus subtilis PV79, Bacillus subtilis PY79 [Zhou 2005]
- BofA + H2O -> fragments of BofA (involved in sigmaK signaling, acts in cooperation with SpoIVB, substrate and enzyme coexpressed in Escherichia coli, cleavage site near the C-terminus); Bacillus subtilis [Zhou 2005]
- SpoIVFA + H2O -> fragements of SpoIVFA (enzyme can substitute the function of SpoIVB, involved in sigmaK processing); Bacillus subtilis [Campo 2006]

Substrates and products:
- cleavage of BofA not detectable in an in vitro assay; Bacillus subtilis [Campo 2006]
- GFP-delta27 BofA + H2O -> ? (product: one or two low molecular weight species detected); Bacillus subtilis [Zhou 2005]
- His tagged extracellular domain of SpoIVFA + H2O -> ? (two cleavage sites identified, cleavage sites different from those of SpoIVB); Bacillus subtilis [Campo 2006]

Localisation:
- intermembrane space between the forespore and the mother cell membrane; Bacillus subtilis [Campo 2006]
- secreted by the forespore into the intermembrane space between the forespore and the mother cell membrane; Bacillus subtilis [Campo N.; Rudner D.Z. 2007]
- secreted by the mother cell into the intermembrane space between the forespore and the mother cell membrane; Bacillus subtilis [Zhou 2005]
- endospore-forming forespore (secreted by the mother cell into the intermembrane space between the forespore and the mother cell membrane); Bacillus subtilis [Pan 2003]

Variants:
- deletion mutant causes delay in the signaling process in vivo; Bacillus subtilis [Pan 2003]
- A36R (not cleavable by SpoIVB); Bacillus subtilis [Campo N.; Rudner D.Z. 2007]
- A40R (not cleavable by SpoIVB); Bacillus subtilis [Campo N.; Rudner D.Z. 2007]
- S309A (inactive); Bacillus subtilis [Zhou 2005]
- S309A (missense mutation); Bacillus subtilis [Pan 2003]
- S309A (unable to cleave SpoIVFA); Bacillus subtilis [Campo 2006]

Cloning:
- expressed as His-tag fusion protein; Bacillus subtilis [Campo N.; Rudner D.Z. 2007]
- expressed as His-tag fusion protein in Escherichia coli; Bacillus subtilis [Zhou 2005]
- expressed as His-tag fusion protein in Escherichia coli BL21(DE3) pLys; Bacillus subtilis [Campo 2006]

Purification:
- recombinant protein using His-tag; Bacillus subtilis [Campo 2006]

Names used:
- CtpB (PDZ-containing carboxy-terminal processing serine protease with similar organization as SpoIVB); Bacillus subtilis [Pan 2003]
- CtpB (PDZ-containing serine protease with similar organization as SpoIVB); Bacillus subtilis [Zhou 2005]
- CtpB (PDZ-containing serine protease with similar organization as SpoIVB, enzyme activated by autoproteolysis and cleavage by SpoIVB); Bacillus subtilis [Campo N.; Rudner D.Z. 2007]
- CtpB (serine protease with a domain structure that resembles those of SpoIVB); Bacillus subtilis [Campo 2006]
- yviB gene product; Bacillus subtilis [Pan 2003]

References:
[Zhou 2005] Zhou, R.; Kroos, L. Serine proteases from two cell types target different components of a complex that governs regulated intramembrane proteolysis of pro-sigmaK during Bacillus subtilis development (2005), Mol. Microbiol., 58, 835-846.
[Pan 2003] Pan, Q.; Losick, R.; Rudner, D.Z. A second PDZ-containing serine protease contributes to activation of the sporulation transcription factor sigmaK in Bacillus subtilis (2003), J. Bacteriol., 185, 6051-6056.
[Campo N.; Rudner D.Z. 2007] Campo N.; Rudner D.Z. SpoIVB and CtpB are both forespore signals in the activation of the sporulation transcription factor sigmaK in Bacillus subtilis (2007), J. Bacteriol., 189, 6021-6027.
[Campo 2006] Campo, N.; Rudner, D.Z. A branched pathway governing the activation of a developmental transcription factor by regulated intramembrane proteolysis (2006), Mol. Cell, 23, 25-35.